cinnamon oil, bark
Rattus norvegicus, Comparative Toxicogenomics Database, MeSH C510046

Interactions in context:
- cinnamon oil, bark inhibits the reaction [decamethrin results in decreased activity of ACHE protein] (PMID 33385678)
- cinnamon oil, bark inhibits the reaction [decamethrin results in increased expression of CYP1A1 mRNA] (PMID 33385678)
- cinnamon oil, bark inhibits the reaction [decamethrin results in increased expression of NOS2 mRNA] (PMID 33385678)

Effects on cell and tissue processes:
- cinnamon oil, bark inhibits the reaction [decamethrin results in increased negative regulation of glutathione biosynthetic process], in Brain (PMID 33385678)
- cinnamon oil, bark inhibits the reaction [decamethrin results in increased positive regulation of apoptotic process], in Brain, Neurons (PMID 33385678)
- cinnamon oil, bark inhibits the reaction [decamethrin results in increased positive regulation of corticosterone secretion], in Brain (PMID 33385678)
- cinnamon oil, bark inhibits the reaction [decamethrin results in increased positive regulation of defecation rhythm], in Digestive System (PMID 33385678)
- cinnamon oil, bark inhibits the reaction [decamethrin results in increased positive regulation of lipid catabolic process], in Brain (PMID 33385678)
- cinnamon oil, bark inhibits the reaction [decamethrin results in increased positive regulation of serotonin biosynthetic process], in Brain (PMID 33385678)
